EC 1.14.13.23: 3-hydroxybenzoate 4-monooxygenase

Reaction catalysed:
- 3-hydroxybenzoate + NADPH + O2 + H(+) = 3,4-dihydroxybenzoate + NADP(+) + H2O
Other names: 3-hydroxybenzoate 4-hydroxylase
Comments:
- Also acts on a number of analogs of 3-hydroxybenzoate substituted in the 2, 4, 5 and 6 positions.
- Formerly EC 1.14.99.13.
Class: Oxidoreductases (EC 1.-.-.-) > Acting on paired donors, with incorporation or reduction of molecular oxygen. The oxygen incorporated need not be derived from O2 (EC 1.14.-.-) > With NADH or NADPH as one donor, and incorporation of one atom of oxygen (EC 1.14.13.-)
Rhea reactions: 3-hydroxybenzoate + NADPH + O2 + H(+) = 3,4-dihydroxybenzoate + NADP(+) + H2O (RHEA:11480)
Cofactors recorded on its proteins: FAD (1)

Swiss-Prot proteins (1 in 1 organisms):
- Comamonas testosteroni (Pseudomonas testosteroni): mobA (Q6SSJ6)
